Text mining of the figure suggests these Homo sapiens genes: CS, GAL, C3

Caption: (a) The illustration of human IgG1 structure with N-glycan attached at Asn297 site in the CH2 of the Fc region. Light chains (L) are highlighted in green, and heavy chains (H) are highlighted in blue. C: constant domain; V: variable domain; H: heavy chain; L: light chain; S-S: disulfide bond; Fab: Fragment antigen-binding domain; Fc: Fragment crystallizable domain. Fc regions which bind effector molecules and cells. (b) The schematic diagram of antibody-dependent cellular cytotoxicity (ADCC), complement-dependent cytotoxicity (CDC) and antibody-dependent cell-mediated phagocytosis (ADCP) mechanisms in cancer treatment. For ADCC, natural killer (NK) cells recognize the Fc region mediated by surface FcγRIIIa receptors, causing apoptosis of the antibody-coated tumor cells. Once activated, NK cells release cytotoxic granules containing perforin and granzymes to induce apoptosis in targeted cells []. Another antibody-induced pathway is the classical pathway in the complement system, often called complement-dependent cytotoxicity. CDC is initiated when the C1q complex interacts with antibodies bound to the pathogen surface, facilitating the lysis of cells by forming the membrane attack complex (MAC) which induces lethal colloid-osmotic swelling [,,]. The third major effector mechanism is ADCP. ADCP is a potent mechanism by which IgG-opsonized tumor cells activate the FcγRIIa and FcγRI expressed on the surface of macrophages to induce phagocytosis, resulting in engulfment and degradation of the target cell through acidification of the phagosome and the fusion with lysosomes [].
Paper: Design and Production of Bispecific Antibodies. Qiong Wang, et al. Antibodies (Basel). 2019 Sep;8(3):43. PMC6783844, Figure 1
Pathway figure: The illustration of human IgG1 structure with N-glycan attached at Asn297 site in the CH2 of the Fc region
